Target: CNOT6L
Organism: Homo sapiens
Identifier: Q96LI5
Protein name: CCR4-NOT transcription complex subunit 6-like

Regulation collected from pathway and interaction resources:
- FOXP3 (Forkhead box protein P3) regulates transcription of CNOT6L [HTRIdb; PMID 20554955]
- hsa-miR-146;hsa-miR-146a targets the mRNA of CNOT6L [miRTarBase; PMID 23591815]
- Binding partners, no direction known: CNOT1 [HINT, IntAct; PMID 17452450, 21984185, 22977175, 26496610, 33961781]; CNOT10 [HINT, IntAct; PMID 17452450, 33961781]; CNOT2 [HINT, IntAct; PMID 17452450, 26496610, 33961781]; CNOT7 [HINT, HuRI, IntAct; PMID 17452450, 21984185, 33961781, 34923703, 32296183]; CNOT8 [HINT, HuRI, IntAct; PMID 17452450, 33961781, 32296183]; TNKS1BP1 [HINT, IntAct; PMID 17452450, 33961781]; TOB1 [HINT, IntAct; PMID 18377426, 33961781]

Intercellular roles and location: intracellular